LINC01992 (Homo sapiens): relations recorded in Comparative Toxicogenomics Database

LINC01992 is affected by Aflatoxin B2 alpha [PMID 30157460].